Curated chemical-gene interactions, Comparative Toxicogenomics Database
Organism: organism not stated

The compound results in decreased activity of protein:
- NOS2 (PMID 10210152)

The compound results in decreased expression of protein:
- NOS2 (PMID 19107871)

Compound: pimagedine (MeSH C004479)
